MNXR195101: picornain 3C

Reaction: GPPVYE-Edans (MNXM1137426) + Dabcyl-KTLEALFQ (MNXM1137427) = Dabcyl-KTLEALFQGPPVYE-Edans (MNXM1137428) + H2O (WATER)
Not balanced or not checked.
Compounds:
- GPPVYE-Edans (MNXM1137426; sabiorkM:32026)
- Dabcyl-KTLEALFQ (MNXM1137427; sabiorkM:32027)
- Dabcyl-KTLEALFQGPPVYE-Edans (MNXM1137428; sabiorkM:32028)
- H2O (WATER; mnx:WATER), H2O, charge 0, SMILES [H]O[H]
EC numbers: 3.4.22.28 (picornain 3C)

The same reaction in each source database:
- SABIO-RK 15708: H2O + Dabcyl-KTLEALFQGPPVYE-Edans = GPPVYE-Edans + Dabcyl-KTLEALFQ
